Source: MetaCyc pathway diagram

Processes:
1. an [apo BCAA dehydrogenase E2 protein] N6-lipoyl-L-lysine + 3-methyl-2-oxobutanoate + H+ <=> CO2 + an [apo BCAA dehydrogenase E2 protein] N6-S-[2-methylpropanoyl]dihydrolipoyl-L-lysine
   catalysed by: 2-keto-isovalerate dehydrogenase component (2-keto-isovalerate dehydrogenase component β subunit, 2-keto-isovalerate dehydrogenase component α subunit); branched-chain α-keto acid dehydrogenase E1 component (branched-chain α-keto acid dehydrogenase E1 component α subunit, branched-chain α-keto acid dehydrogenase E1 component β subunit)
2. coenzyme A + an [apo BCAA dehydrogenase E2 protein] N6-S-[2-methylpropanoyl]dihydrolipoyl-L-lysine => an [apo BCAA dehydrogenase E2 protein] N6-dihydrolipoyl-L-lysine + isobutanoyl-CoA
   catalysed by: lipoamide acyltransferase component; branched-chain α-keto acid dehydrogenase complex E2 component
3. NAD+ + an [apo BCAA dehydrogenase E2 protein] N6-dihydrolipoyl-L-lysine <=> an [apo BCAA dehydrogenase E2 protein] N6-lipoyl-L-lysine + H+ + NADH
   catalysed by: PdhD; Synpcc7942_1198; dihydrolipoyl dehydrogenase

This is the pathway 2-oxoisovalerate decarboxylation to isobutanoyl-CoA

Identifier: PWY-5046
